Organism: Enterobacter sp. 638
Source: RegPrecise 3
Regulator type: Transcription factor
Regulation mode: repressor
Size: 18 genes in 8 operons
Method: comparative genomics reconstruction; positions are relative to the first gene's start codon

Regulated operons:
Operon hmp
  Site: GATGCATATAAAATACATC at -47 (score 6.2)
  hmp (Ent638_3037): Flavohemoprotein (Hemoglobin-like protein) (Flavohemoglobin) (Nitric oxide dioxygenase) (EC 1.14.12.17)
Operon hcp-hcr
  Site: CATGTATCTAAAATATAAC at -35 (score 5.6)
  hcp (Ent638_1390): Hydroxylamine reductase (EC 1.7.-.-)
  hcr (Ent638_1389): NADH oxidoreductase hcr (EC 1.-.-.-)
Operon tehA-tehB
  Site: CTAGCATTTCAAATATAAT at -35 (score 5.2)
  tehA (Ent638_1974): Tellurite resistance protein TehA
  tehB (Ent638_1975): Tellurite resistance protein TehB
Operon dnrN
  Site: GATGCATTTAATATGCACC at -48 (score 5.8)
  dnrN (Ent638_0379): Nitric oxide-dependent regulator DnrN or NorA
Operon yeaR-yeaR-yoaG
  Site: GTTGCATAATAAGTGCACC at -81 (score 4.6)
  yeaR (Ent638_2121): uncharacterized protein/domain, possibly involved in tellurite resistance
  yeaR (Ent638_2122): uncharacterized protein/domain, possibly involved in tellurite resistance
  yoaG (Ent638_2123): uncharacterized protein/domain, possibly involved in tellurite resistance
Operon ygbA
  Site: GATGTATTATTTATGCACA at -39 (score 4.1)
  ygbA (Ent638_3209): hypothetical protein involved in nitrosative stress
Operon ydhO-sodB
  Site: GTTGCATTCGCAATATAGT at -223 (score 3.9)
  ydhO (Ent638_1792): putative exported protein
  sodB (Ent638_1791): Superoxide dismutase [Fe] (EC 1.15.1.1)
Operon sufA-sufB-sufC-sufD-sufS-sufE
  Site: TAGGCATTATCTATACATC at -249 (score 3.8)
  sufA (Ent638_1760): Iron binding protein SufA for iron-sulfur cluster assembly
  sufB (Ent638_1761): Iron-sulfur cluster assembly protein SufB
  sufC (Ent638_1762): Iron-sulfur cluster assembly ATPase protein SufC
  sufD (Ent638_1763): Iron-sulfur cluster assembly protein SufD
  sufS (Ent638_1764): Cysteine desulfurase (EC 2.8.1.7), SufS subfamily
  sufE (Ent638_1765): Sulfur acceptor protein SufE for iron-sulfur cluster assembly

Regulon: NsrR regulon
Biological process: Nitrosative stress response
Effector: Nitric oxide
Regulator family: Rrf2
Regulator locus tag: Ent638_0361
Regulog: NsrR - Enterobacteriales
